Overflow metabolism in E. coli results from efficient proteome allocation
Overflow metabolism in E. coli results from efficient proteome allocation. Markus Basan, et al. Nature. 2015 Dec 3;528(7580):99-104. PMC4843128, F6

Orange data points and linear fits result from the overexpression experiment (i.e., NQ1389 grown in glucose minimal medium with different induction levels of LacZ expression), and blue data points and fits are the leaky LacY series (i.e., the WT LacY strain NQ1312 and the Leaky LacY strain NQ1313 grown in glucose minimal medium with 200 μM 3MBA). The y-axis denotes relative protein levels, which were obtained by mass spectrometry with the same reference for the two series (see Methods). The x-axis is the growth rate (in units of h−1). The different trends of protein expression for the two series show the distinct nature of the two perturbations, demonstrating that these seemingly similar predictions for the acetate line (parallel shift to slow growth as shown in and ) for the two perturbations, have distinct origins and exhibit distinctly different patterns of gene expression in accordance with model predictions derived in section C3 of . From the perspective of gene regulation, it is not obvious what causes the increased expression levels of glycolysis genes under energy dissipation; The transcription factor Cra in combination with the key central carbon intermediate fructose-1,6-bisphosphate (FBP) is recognized as the major regulator of glycolysis. FBP relieves the repression of glycolytic enzymes expression by Cra. The observed increase in the abundance of glycolytic enzymes under energy dissipation could be caused by a buildup of FBP, as energy stress limits protein polymerization. However, in this case, it is not clear what signaling pathway gives rise to the opposite responses of glycolytic enzymes to LacZ overexpression. Inset: Corresponding glucose uptake and acetate excretion rates for the two perturbations presented in the main figure. Glucose uptake and acetate excretion rates decreased proportional to growth rate for LacZ OE (as expected from the model ). On the other hand, there was a marked increase in acetate excretion with energy dissipation for a roughly constant glucose uptake rate, as correctly anticipated by the model []. Note that the protein abundance of Acs (main panel) shows that this increase in the acetate excretion rate was not caused by a drop in Acs. Instead, the observed increase of acetate excretion, together with the parallel increase in the expression level of glycolysis and TCA enzymes, points to the coordination of glycolytic and TCA fluxes in response to energy demand.
